 (BioModels MODEL2408040003): *Selenocysteine biosynthesis
Organism: an unnamed organism
3 reactions and 2 genes.

1. Selenophosphate synthase, EC 2.7.9.3
   ATP + H2O + Hydrogen selenide <=> Phosphate + AMP + selenophosphate  (cytosol)
   Genes: LdBPK_365650

2. Selenocysteine synthase, EC 2.9.1.2
   H2O + O-phospho-L-seryl-tRNASec + selenophosphate => H + Diphosphate + L-selenocysteinyl-tRNAsec  (cytosol)

3. phosphoseryl-tRNA[Ser]Sec  kinase  (PSTK), EC 2.7.1.164
   ATP + L Seryl tRNA Ser <=> ADP + O-phospho-L-seryl-tRNASec  (cytosol)
   Genes: LdBPK_365780